Ligand: Gpc5
Organism: Mus musculus
Protein name: Glypican-5

Receptors in cell-cell communication lists:
Lrrtm4 (Leucine-rich repeat transmembrane neuronal protein 4): listed by ConnectomeDB2025; inferred from the human pair; PMID 23911103